The Tetra Spanning Protein 1 (Tts1) Family (TC 8.A.124)
=======================================================

Transporter Classification Database family. Class 8: Accessory Factors Involved in Transport; subclass 8.A: Auxiliary transport proteins.

The Tetra Spanning Protein 1 (Tts1) Family

The fission yeast Schizosaccharomyces pombe undergoes 'closed' mitosis where the nuclear envelope (NE) stays intact throughout chromosome segregation. Tts1, the fission yeast TMEM33 protein, has been implicated in organizing the peripheral endoplasmic reticulum (ER), but it also functions in remodeling the NE during mitosis (Zhang and Oliferenko 2014). Tts1 promotes insertion of spindle pole bodies (SPBs) in the NE at the onset of mitosis and modulates distribution of the nuclear pore complexes (NPCs; TC# 1.I.1)) during mitotic NE expansion. Structural features that drive partitioning of Tts1 to high-curvature ER domains are crucial for both aspects of its function. An amphipathic helix located at the C-terminus of Tts1 is important for ER shaping and modulating the mitotic NPC distribution. The evolutionarily conserved residues at the luminal interface of the third transmembrane region function specifically in promoting SPB-NE insertion (Zhang and Oliferenko 2014).

Endoplasmic reticulum (ER) stress leads to activation of the unfolded protein response signaling cascade and induction of apoptotic cell death and autophagy. Sakabe et al. 2015 showed that TMEM33, is in the ER, is ER stress-inducible and binds PERK. Overexpression correlates with increased expression of apoptotic signals including cleaved caspase-7, PARP and an autophagosome protein LC3II, and reduced expression of the autophagy marker p62. TMEM33 may function as a determinant of the ER stress-responsive events in cancer cells.

In humans and mice, mutations in the polycystins cause autosomal dominant polycystic kidney disease (ADPKD). Arhatte et al. 2019 showed that TMEM33 interacts with the ion channel polycystin-2 (PC2) at the ER membrane, enhancing its opening over the whole physiological calcium range in ER liposomes fused to planar bilayers. Consequently, TMEM33 reduces intracellular calcium content in a PC2-dependent manner, impairs lysosomal calcium refilling, causes cathepsin translocation, inhibition of autophagic flux upon ER stress, as well as sensitization to apoptosis. Invalidation of TMEM33 in the mouse exerts a potent protection against renal ER stress. By contrast, TMEM33 does not influence pkd2-dependent renal cystogenesis in the zebrafish. Thus, a key role for TMEM33 in the regulation of intracellular calcium homeostasis of renal proximal convoluted tubule cells is established as a causal link between TMEM33 and acute kidney injury (Arhatte et al. 2019).